hsa-miR-760
Mus musculus, miRTarBase

Content: experimentally tested microRNA to target interactions; genes are those of the organism named

Weak evidence from HITS-CLIP聽, PMID 24038734 (1):
Hmox1
